Synechococcus elongatus PCC 7942: enzymatic reactions outside pathways, EC 2.4

Source: SynelCyc

Reactions:
- n α-amylose <=> n amylopectin + n H2O (EC 2.4.1.18; RXN-14372)
   enzyme: 1,4-alpha-glucan branching enzyme, encoded by glgB (SYNPCC7942_1085)
- maltotetraose + phosphate <=> maltotriose + α-D-glucopyranose 1-phosphate (EC 2.4.1.1; RXN0-5182)
   enzyme: glycogen phosphorylase, encoded by glg (SYNPCC7942_0244); evidence: computational, PMID 15315233
- n (1→4)-α-D-glucan <=> n starch + n H2O (EC 2.4.1.18; RXN-7710)
   enzyme: 1,4-alpha-glucan branching enzyme, encoded by glgB (SYNPCC7942_1085)
- a dolichyl β-D-mannosyl phosphate + α-D-Man-a-(1→2)-α-D-Man-(1→2)-α-D-Man-(1→3)-[α-D-Man-(1→2)-α-D-Man-(1→3)-[α-D-Man-(1→6)]-α-D-Man-(1→6)]-β-D-Man-(1→4)-β-D-GlcNAc-(1→4)-α-D-GlcNAc-diphosphodolichol <=> a dolichyl phosphate + α-D-Man-(1→2)-α-D-Man-(1→2)-α-D-Man-(1→3)-[α-D-Man-(1→2)-α-D-Man-(1→3)-[α-D-Man-(1→2)-α-D-Man-(1→6)]-α-D-Man-(1→6)]-β-D-Man-(1→4)-β-D-GlcNAc-(1→4)-α-D-GlcNAc-diphosphodolichol + H+ (EC 2.4.1.261; RXN-5469)
   enzyme: probable mannosyltransferase, encoded by SYNPCC7942_1887
- a nascent peptidoglycan with (L-alanyl-γ-D-glutamyl-meso-2,6-diaminopimeloyl-D-alanyl-D-alanine) pentapeptide + ditrans,octacis-undecaprenyldiphospho-N-acetyl-(N-acetylglucosaminyl)muramoyl-L-alanyl-γ-D-glutamyl-meso-2,6-diaminopimeloyl-D-alanyl-D-alanine => a nascent peptidoglycan with (L-alanyl-γ-D-glutamyl-meso-2,6-diaminopimeloyl-D-alanyl-D-alanine) pentapeptide + di-trans,octa-cis-undecaprenyl diphosphate (EC 2.4.1.129; RXN-16650)
   enzyme: Peptidoglycan glycosyltransferase, encoded by mrcA1 (SYNPCC7942_0580); located in membrane
- 5-amino-1-(5-phospho-D-ribosyl)imidazole-4-carboxamide + diphosphate <=> 5-amino-4-imidazolecarboxyamide + 5-phospho-α-D-ribose 1-diphosphate (EC 2.4.2.7; RXN-14270)
   enzyme: adenine phosphoribosyltransferase, encoded by apt (SYNPCC7942_2454); located in inner membrane, cytosol
- 2 decaprenyl-pyrophosphoryl-(N-acetylglucosamine)-N-acetylmuramyl-(pentapeptide) <=> H+ + a peptidoglycan dimer (mycobacteria) + ω, mono-trans,octa-cis-decaprenyl diphosphate (EC 2.4.1; RXN-11301)
   enzyme: Peptidoglycan glycosyltransferase, encoded by mrcA1 (SYNPCC7942_0580); located in membrane
- β-D-Man-(1→4)-β-D-GlcNAc-(1→4)-α-D-GlcNAc-diphosphodolichol + GDP-α-D-mannose <=> α-D-Man-(1→3)-β-D-Man-(1→4)-β-D-GlcNAc-(1→4)-α-D-GlcNAc-diphosphodolichol + H+ + GDP (EC 2.4.1.132; RXN-5462)
   enzyme: probable mannosyltransferase, encoded by SYNPCC7942_1887
- a peptidoglycan + a lipid II <=> a peptidoglycan + di-trans,octa-cis-undecaprenyl diphosphate (EC 2.4.1.129; RXN-14712)
   enzyme: Peptidoglycan glycosyltransferase, encoded by mrcA1 (SYNPCC7942_0580); located in membrane
- maltopentaose + D-glucopyranose <=> maltotetraose + maltose (EC 2.4.1.25; RXN-14260)
   enzyme: 4-alpha-glucanotransferase, encoded by malQ (SYNPCC7942_1019)
- ADP-α-D-glucose + n (1→4)-α-D-glucan <=> ADP + n α-amylose (EC 2.4.1.242; RXN-14378)
   enzyme: granule-bound starch synthase I, encoded by glgA (SYNPCC7942_2518); evidence: computational, PMID 15189570
- a glucan + maltotriose <=> a glucan + D-glucopyranose (EC 2.4.1.25; RXN-12391)
   enzyme: 4-alpha-glucanotransferase, encoded by malQ (SYNPCC7942_1019)
- a dolichyl phosphate + GDP-α-D-mannose <=> a dolichyl β-D-mannosyl phosphate + GDP (EC 2.4.1.83; 2.4.1.83-RXN)
   enzyme: Dolichyl-phosphate beta-D-mannosyltransferase, encoded by dpm (SYNPCC7942_0150); located in membrane
- a guanine34 in tRNA + queuine <=> a queuosine34 in tRNA + guanine (EC 2.4.2.29; QUEUOSINE-TRNA-RIBOSYLTRANSFERASE-RXN)
   enzyme: Queuine tRNA-ribosyltransferase, encoded by tgt (SYNPCC7942_0455)
- a plant soluble heteroglycan + D-glucopyranose <=> a plant soluble heteroglycan + maltose (EC 2.4.1.25; RXN-14354)
   enzyme: 4-alpha-glucanotransferase, encoded by malQ (SYNPCC7942_1019)
- 2 ditrans,octacis-undecaprenyldiphospho-N-acetyl-(N-acetylglucosaminyl)muramoyl-L-alanyl-γ-D-isoglutaminyl-N-(β-D-asparaginyl)-L-lysyl-D-alanine <=> H+ + a peptidoglycan dimer (tetrapeptide) + di-trans,octa-cis-undecaprenyl diphosphate (EC 2.4.1.129; RXN-11348)
   enzyme: Peptidoglycan glycosyltransferase, encoded by mrcA1 (SYNPCC7942_0580); located in membrane
- maltotetraose + D-glucopyranose <=> maltotriose + maltose (EC 2.4.1.25; AMYLOMALT-RXN)
   enzyme: 4-alpha-glucanotransferase, encoded by malQ (SYNPCC7942_1019)
- α-D-Man-(1→3)-β-D-Man-(1→4)-β-D-GlcNAc-(1→4)-α-D-GlcNAc-diphosphodolichol + GDP-α-D-mannose <=> α-D-Man-(1→3)-[α-D-Man-(1→6)]-α-D-Man-(1→4)-β-D-GlcNAc-(1→4)-α-D-GlcNAc-diphosphodolichol + H+ + GDP (EC 2.4.1.257; RXN-5463)
   enzyme: probable mannosyltransferase, encoded by SYNPCC7942_1887
- maltohexaose + D-glucopyranose <=> maltopentaose + maltose (EC 2.4.1.25; RXN-14261)
   enzyme: 4-alpha-glucanotransferase, encoded by malQ (SYNPCC7942_1019)
- undecaprenyl-diphospho-N-acetylmuramoyl-L-alanyl-γ-D-glutamyl-L-lysyl- D-alanyl-D-alanine + UDP-N-acetyl-α-D-glucosamine <=> H+ + ditrans,octacis-undecaprenyldiphospho-N-acetyl-(N-acetylglucosaminyl)muramoyl-L-alanyl-γ-D-glutamyl-L-lysyl-D-alanyl-D-alanine + UDP (EC 2.4.1.227; RXN-8976)
   enzyme: UDP-N-acetylglucosamine--N-acetylmuramyl- (pentapeptide) pyrophosphoryl-undecaprenol N-acetylglucosamine transferase, encoded by murG (SYNPCC7942_2312); located in inner membrane
- n (1→4)-α-D-glucan <=> a (1,6)-α-D-glucosyl-(1,4)-α-glucan + n H2O (EC 2.4.1.18; RXN-14371)
   enzyme: 1,4-alpha-glucan branching enzyme, encoded by glgB (SYNPCC7942_1085)
- 2 ditrans,octacis-undecaprenyldiphospho-N-acetyl-(N-acetylglucosaminyl)muramoyl-L-alanyl-γ-D-isoglutaminyl-N-(β-D-asparaginyl)-L-lysyl-D-alanyl-D-alanine <=> H+ + a peptidoglycan dimer (E. faeciums) + di-trans,octa-cis-undecaprenyl diphosphate (EC 2.4.1.129; RXN-11350)
   enzyme: Peptidoglycan glycosyltransferase, encoded by mrcA1 (SYNPCC7942_0580); located in membrane
- a glucosylated glycogenin <=> a glycogen (EC 2.4.1.18; RXN-7669)
   enzyme: 1,4-alpha-glucan branching enzyme, encoded by glgB (SYNPCC7942_1085)
- 5'-deoxyadenosine + phosphate <=> 5-deoxy-α-ribose 1-phosphate + adenine (EC 2.4.2.28; RXN-14304)
   enzyme: Methylthioadenosine phosphorylase, encoded by mtaP (SYNPCC7942_0923)
- a dolichyl β-D-mannosyl phosphate + α-D-Man-(1→2)-α-D-Man-(1→2)-α-D-Man-(1→3)-[α-D-Man-(1→3)-α-D-Man-(1→6)]-β-D-Man-(1→4)-β-D-GlcNAc-(1→4)-α-D-GlcNAc-diphosphodolichol <=> a dolichyl phosphate + α-D-Man-(1→2)-α-D-Man-(1→2)-α-D-Man-(1→3)-[α-D-Man-(1→2)-α-D-Man-(1→3)-α-D-Man-(1→6)]-β-D-Man-(1→4)-β-D-GlcNAc-(1→4)-α-D-GlcNAc-diphosphodolichol + H+ (EC 2.4.1.259; RXN-5467)
   enzyme: probable mannosyltransferase, encoded by SYNPCC7942_1887
- a nascent peptidoglycan with (L-alanyl-γ-D-glutamyl-L-lysyl-D-alanyl-D-alanine) pentapeptide + ditrans,octacis-undecaprenyldiphospho-N-acetyl-(N-acetylglucosaminyl)muramoyl-L-alanyl-γ-D-glutamyl-L-lysyl-D-alanyl-D-alanine <=> di-trans,octa-cis-undecaprenyl diphosphate + a nascent peptidoglycan with (L-alanyl-γ-D-glutamyl-L-lysyl-D-alanyl-D-alanine) pentapeptide (EC 2.4.1.129; RXN-15521)
   enzyme: Peptidoglycan glycosyltransferase, encoded by mrcA1 (SYNPCC7942_0580); located in membrane
- N-acetyl-α-D-glucosaminyl-diphospho-ditrans,octacis-undecaprenol + UDP-N-acetyl-α-D-mannosamine <=> H+ + N-acetyl-β-D-mannosaminyl-(1→4)-N-acetyl-α-D-glucosaminyl-diphospho-ditrans,octacis-undecaprenol + UDP (EC 2.4.1.187; TEICHOICSYN2-RXN)
   enzyme: glycosyl transferase, WecB/TagA/CpsF family, encoded by SYNPCC7942_1651
- a maltodextrin + D-glucopyranose <=> a maltodextrin + maltose (EC 2.4.1.25; RXN-12193)
   enzyme: 4-alpha-glucanotransferase, encoded by malQ (SYNPCC7942_1019)
- 2 ditrans,octacis-undecaprenyldiphospho-N-acetyl-(N-acetylglucosaminyl)muramoyl-L-alanyl-γ-D-isoglutaminyl-L-lysyl-(glycyl)5-D-alanyl-D-alanine <=> H+ + di-trans,octa-cis-undecaprenyl diphosphate + a peptidoglycan dimer (S. aureus) (EC 2.4.1.129; RXN-11291)
   enzyme: Peptidoglycan glycosyltransferase, encoded by mrcA1 (SYNPCC7942_0580); located in membrane
- AMP + diphosphate <=> 5-phospho-α-D-ribose 1-diphosphate + adenine (EC 2.4.2.7; ADENPRIBOSYLTRAN-RXN)
   enzyme: adenine phosphoribosyltransferase, encoded by apt (SYNPCC7942_2454); located in inner membrane, cytosol
- a peptidoglycan with (L-alanyl-γ-D-glutamyl-meso-2,6-diaminopimeloyl-D-alanyl-D-alanine) pentapeptide + ditrans,octacis-undecaprenyldiphospho-N-acetyl-(N-acetylglucosaminyl)muramoyl-L-alanyl-γ-D-glutamyl-meso-2,6-diaminopimeloyl-D-alanyl-D-alanine => di-trans,octa-cis-undecaprenyl diphosphate + a peptidoglycan with (L-alanyl-γ-D-glutamyl-meso-2,6-diaminopimeloyl-D-alanyl-D-alanine) pentapeptide (EC 2.4.1.129; 2.4.1.129-RXN)
   enzyme: Penicillin-binding protein 1A, encoded by mrcA3 (SYNPCC7942_2000), mrcA2 (SYNPCC7942_0785)
   enzyme: Peptidoglycan glycosyltransferase, encoded by mrcA1 (SYNPCC7942_0580); located in membrane
   enzyme: Penicillin-binding protein 1A, encoded by mrcA4 (SYNPCC7942_2571); located in membrane
- a long-linear α-D-glucan + α-D-glucopyranose <=> a short glucan + a short glucan (EC 2.4.1.25; RXN-1828)
   enzyme: 4-alpha-glucanotransferase, encoded by malQ (SYNPCC7942_1019)
